COP9 signalosome complex subunit 9
KEGG ortholog K24365
Symbol: CSN9

Functional classification:
* KEGG Orthology (KO) > Brite Hierarchies > Protein families: genetic information processing > Ubiquitin system
* Ubiquitin system > Deubiquitinating enzyme (DUB) > UBL-specific proteases (ULPs) > COP9 signalosome (CSN) complex

Genes in model organisms:
* Saccharomyces cerevisiae (budding yeast): CSN9

References:
* Wee S et al. Conservation of the COP9/signalosome in budding yeast. BMC Genet 3:15 (2002) PMID:12186635
